Organism: Homo sapiens

Regulation collected from pathway and interaction resources:
- HIF1A (Hypoxia-inducible factor 1-alpha) activates (majority of sources) or inhibits [this gene product] [TransmiR; PMID 24011070, 24706848, 25876995]
- PPARA (Peroxisome proliferator-activated receptor alpha) induces transcription of [this gene product] [TransmiR; PMID 25389292, 25876995]
- SRF (Serum response factor) induces transcription of [this gene product] [TransmiR; PMID 23764775, 25080937]
- TWIST1 (Twist-related protein 1) activates (majority of sources) or inhibits [this gene product] [TransmiR; PMID 19029138, 24011070]
- ATF3 (Cyclic AMP-dependent transcription factor ATF-3) represses transcription of [this gene product] [TransmiR; PMID 27573019]
- EGR1 (Early growth response protein 1) induces transcription of [this gene product] [TransmiR; PMID 21189327]
- MRTFA (Myocardin-related transcription factor A) induces transcription of [this gene product] [TransmiR; PMID 23764775]
- NFKB1 (Nuclear factor NF-kappa-B p105 subunit) represses transcription of [this gene product] [TransmiR; PMID 22359598]
- REST (RE1-silencing transcription factor) represses transcription of [this gene product] [TransmiR; PMID 24391856]
- SPI1 (Transcription factor PU.1) represses transcription of [this gene product] [TransmiR; PMID 25258381]

Target: hsa-miR-199a-5p
Identifier: MIMAT0000231